One subsystem of OptFlux repository model iLC915, a genome-scale metabolic model of Komagataella phaffii GS115: 23 reactions and 23 genes.

1. (S)-1-pyrroline-5-carboxylate:NAD+ oxidoreductase
   (S)-1-Pyrroline-5-carboxylate_C5H7NO2 + 2 H2O_H2O + NAD+_C21H28N7O14P2 → L-Glutamate_C5H9NO4 + H+_H + NADH_C21H29N7O14P2  (mitochondria)
   Genes: PAS_chr2-2_0496

2. L-Aspartate:2-oxoglutarate aminotransferase
   L-Aspartate_C4H7NO4 + 2-Oxoglutarate_C5H6O5 ⇌ L-Glutamate_C5H9NO4 + Oxaloacetate_C4H4O5  (mitochondria)
   Genes: PAS_chr1-1_0200

3. L-Alanine:glyoxylate aminotransferase
   Glyoxylate_C2H2O3 + L-Alanine_C3H7NO2 → Pyruvate_C3H4O3 + Glycine_C2H5NO2  (cytoplasm)
   Genes: PAS_chr4_0416

4. L-Alanine:2-oxoglutarate aminotransferase
   2-Oxoglutarate_C5H6O5 + L-Alanine_C3H7NO2 ⇌ Pyruvate_C3H4O3 + L-Glutamate_C5H9NO4  (cytoplasm)
   Genes: PAS_chr3_0482

5. L-Glutamate:ammonia ligase (ADP-forming)
   NH3_NH3 + L-Glutamate_C5H9NO4 + ATP_C10H16N5O13P3 → ADP_C10H15N5O10P2 + Orthophosphate_H3PO4 + L-Glutamine_C5H10N2O3  (cytoplasm)
   Genes: PAS_chr4_0785

6. L-Glutamine amidohydrolase
   H2O_H2O + L-Glutamine_C5H10N2O3 → NH3_NH3 + L-Glutamate_C5H9NO4  (cytoplasm)

7. L-glutamate 1-carboxy-lyase (4-aminobutanoate-forming)
   L-Glutamate_C5H9NO4 → CO2_CO2 + 4-Aminobutanoate_C4H9NO2  (cytoplasm)
   Genes: PAS_chr3_0965 or PAS_chr2-1_0343

8. 4-Aminobutanoate:2-oxoglutarate aminotransferase
   2-Oxoglutarate_C5H6O5 + 4-Aminobutanoate_C4H9NO2 ⇌ L-Glutamate_C5H9NO4 + Succinate semialdehyde_C4H6O3  (cytoplasm)
   Genes: PAS_chr2-1_0107 or PAS_chr4_0677

9. L-Glutamate:NAD+ oxidoreductase (deaminating)
   NAD+_C21H28N7O14P2 + H2O_H2O + L-Glutamate_C5H9NO4 → 2-Oxoglutarate_C5H6O5 + NADH_C21H29N7O14P2 + NH3_NH3 + H+_H  (cytoplasm)
   Genes: PAS_chr2-1_0311

10. L-Glutamate:NADP+ oxidoreductase (transaminating)
   2-Oxoglutarate_C5H6O5 + L-Glutamine_C5H10N2O3 + NADPH_C21H30N7O17P3 + H+_H → 2 L-Glutamate_C5H9NO4 + NADP+_C21H29N7O17P3  (cytoplasm)
   Genes: PAS_chr3_1024

11. L-Aspartate:2-oxoglutarate aminotransferase
   2-Oxoglutarate_C5H6O5 + L-Aspartate_C4H7NO4 ⇌ L-Glutamate_C5H9NO4 + Oxaloacetate_C4H4O5  (cytoplasm)
   Genes: PAS_chr4_0974

12. Succinate-semialdehyde:NADP+ oxidoreductase
   H2O_H2O + NADP+_C21H29N7O17P3 + Succinate semialdehyde_C4H6O3 ⇌ NADPH_C21H30N7O17P3 + Succinate_C4H6O4 + H+_H  (cytoplasm)
   Genes: PAS_chr1-3_0024

13. L-glutamate:NAD+ oxidoreductase (transaminating)
   2-Oxoglutarate_C5H6O5 + NADH_C21H29N7O14P2 + L-Glutamine_C5H10N2O3 + H+_H → NAD+_C21H28N7O14P2 + 2 L-Glutamate_C5H9NO4  (cytoplasm)
   Genes: PAS_chr3_1024

14. L-Glutamate:NADP+ oxidoreductase (deaminating)
   2-Oxoglutarate_C5H6O5 + NH3_NH3 + NADPH_C21H30N7O17P3 + H+_H → H2O_H2O + L-Glutamate_C5H9NO4 + NADP+_C21H29N7O17P3  (cytoplasm)
   Genes: PAS_chr1-1_0107

15. L-Asparagine amidohydrolase
   H2O_H2O + L-Asparagine_C4H8N2O3 → L-Aspartate_C4H7NO4 + NH3_NH3  (cytoplasm)
   Genes: PAS_chr3_0591 or PAS_chr2-2_0481

16. L-aspartate:L-glutamine amido-ligase (AMP-forming)
   H2O_H2O + L-Aspartate_C4H7NO4 + L-Glutamine_C5H10N2O3 + ATP_C10H16N5O13P3 → Diphosphate_P2H4O7 + L-Asparagine_C4H8N2O3 + L-Glutamate_C5H9NO4 + AMP_C10H14N5O7P  (cytoplasm)
   Genes: PAS_chr3_0675

17. L-Citrulline:L-aspartate ligase (AMP-forming)
   L-Citrulline_C6H13N3O3 + L-Aspartate_C4H7NO4 + ATP_C10H16N5O13P3 → Diphosphate_P2H4O7 + AMP_C10H14N5O7P + N-(L-Arginino)succinate_C10H18N4O6  (cytoplasm)
   Genes: PAS_chr3_0216

18. 2-(Nomega-L-arginino)succinate arginine-lyase (fumarate-forming)
   N-(L-Arginino)succinate_C10H18N4O6 → L-Arginine_C6H14N4O2 + Fumarate_C4H4O4  (cytoplasm)
   Genes: PAS_chr1-1_0389

19. L-Aspartic acid:oxygen oxidoreductase (deaminating)
   H2O_H2O + Oxygen_O2 + L-Aspartate_C4H7NO4 → H2O2_H2O2 + NH3_NH3 + Oxaloacetate_C4H4O5  (cytoplasm)
   Genes: PAS_chr3_0406

20. Carbon-dioxide:ammonia ligase
   H2O_H2O + L-Glutamine_C5H10N2O3 + CO2_CO2 + 2 ATP_C10H16N5O13P3 → 2 ADP_C10H15N5O10P2 + Carbamoyl phosphate_CH4NO5P + Orthophosphate_H3PO4 + L-Glutamate_C5H9NO4  (cytoplasm)
   Genes: PAS_chr2-2_0142

21. D-alanine:oxygen oxidoreductase (deaminating)
   H2O_H2O [cytoplasm] + L-Alanine_C3H7NO3 [peroxisome] + Oxygen_O2 [peroxisome] → Pyruvate [peroxisome] + NH3 [peroxisome] + H2O2_H2O2 [peroxisome]
   Genes: PAS_chr3_0406

22. 5-phosphoribosylamine:diphosphate phospho-alpha-D-ribosyltransferase
   H2O_H2O + L-Glutamine_C5H10N2O3 + 5-Phospho-alpha-D-ribose 1-diphosphate_C5H13O14P3 → 5-Phosphoribosylamine_C5H12NO7P + Diphosphate_P2H4O7 + L-Glutamate_C5H9NO4  (cytoplasm)
   Genes: PAS_chr1-1_0430

23. L-glutamine:D-fructose-6-phosphate isomerase (deaminating);
   L-Glutamine_C5H10N2O3 + beta-D-Fructose 6-phosphate_C6H13O9P → D-Glucosamine 6-phosphate_C6H14NO8P + L-Glutamate_C5H9NO4  (cytoplasm)
   Genes: PAS_chr2-1_0626

Genes: PAS_chr1-3_0024, PAS_chr1-1_0389, PAS_chr3_0591, PAS_chr2-2_0481, PAS_chr4_0785, PAS_chr3_0675, PAS_chr3_0216, PAS_chr2-2_0142, PAS_chr3_0406, PAS_chr3_0965, PAS_chr2-1_0343, PAS_chr2-2_0496, PAS_chr3_1024, PAS_chr1-1_0107, PAS_chr2-1_0311, PAS_chr1-1_0430, PAS_chr4_0416, PAS_chr2-1_0107, PAS_chr4_0677, PAS_chr2-1_0626, PAS_chr3_0482, PAS_chr4_0974, PAS_chr1-1_0200

Subsystem: Alanine, aspartate and glutamate metabolism